Regulon: VanR regulon
Species: Bradyrhizobium japonicum USDA 110
Database: RegPrecise 3
Biological process: Vanillate utilization
Effector: Vanillate
Regulator family: GntR/Others
Regulator locus tag: blr2391
Regulog: VanR - Rhizobiales
Regulator type: Transcription factor
Regulation mode: repressor
Size: 3 genes in 1 operons
Method: comparative genomics reconstruction; positions are relative to the first gene's start codon

Regulated operons:
Operon vanA-vanR-blr2392
  Sites: TGTATACT at -99 (score 4.1); TGTATACA at -25 (score 4.9)
  vanA (blr2390): Vanillate O-demethylase oxygenase subunit (EC 1.14.13.82)
  vanR (blr2391): Transcriptional regulator for ferulate or vanillate catabolism, GntR family
  blr2392: Flavodoxin reductases (ferredoxin-NADPH reductases) family 1; Vanillate O-demethylase oxidoreductase (EC 1.14.13.-)
